L-tyrosine degradation II

Source: MetaCyc pathway diagram

Processes:
1. O2 + 2 4-hydroxyphenylpyruvate => 2 CO2 + 2 (4-hydroxyphenyl)acetate
   catalysed by: p-hydroxyphenylpyruvate oxidase (needs or is activated by Mn2+, thiamine diphosphate, glutathione, Mg2+, FAD) (inhibited by EDTA)
2. tyr + 2-oxoglutarate <=> 4-hydroxyphenylpyruvate + glu
   catalysed by: AspC; PhhC; AtrD; aromatic amino acid aminotransferase I; tyrosine aminotransferase; TyrB (needs or is activated by PLP) (inhibited by tyr, leu, 3-methyl-2-oxobutanoate); AroJ (inhibited by glu); tyrosine aminotransferase (inhibited by α-aminooxy-β-phenylpropanoate, (R)-3- (3,4-dihydroxyphenyl)lactate, carboxymethoxylamine); TAT; tyrosine aminotransferase (inhibited by carboxymethoxylamine, α-aminooxy-β-phenylpropanoate, (R)-3- (3,4-dihydroxyphenyl)lactate); tryptophan aminotransferase [cytoplasm]

Identifier: PWY-5151
